Transcription factor: SOX9 (SRY-box transcription factor 9)
Species: Homo sapiens
Database: TRRUST v2
Content: regulatory links found by sentence-based text mining and checked by hand

Activated targets (9):
- DCC (DCC netrin 1 receptor): PMID 19745029
- RXFP2 (relaxin family peptide receptor 2): PMID 19416188
- MIA (MIA SH3 domain containing): PMID 12783851
- BEST1 (bestrophin 1): PMID 20530484
- NR5A1 (nuclear receptor subfamily 5 group A member 1): PMID 11875113, 24591553
- AMH (anti-Mullerian hormone): PMID 11097782, 9774680
- COL11A2 (collagen type XI alpha 2 chain): PMID 12783851
- HES1 (hes family bHLH transcription factor 1): PMID 19322650
- AR (androgen receptor): PMID 17234760

Repressed targets (3):
- POU3F2 (POU class 3 homeobox 2): PMID 15896776
- PRAME (PRAME nuclear receptor transcriptional regulator): PMID 19273910
- SOX10 (SRY-box transcription factor 10): PMID 15896776

Targets reported both ways (3):
- CDK4 (cyclin dependent kinase 4): PMID 20651055
- CDKN1A (cyclin dependent kinase inhibitor 1A): PMID 19273910, 20651055
- COL2A1 (collagen type II alpha 1 chain): PMID 18636947, 20529846, 12713737, 15623506, 18759300, 20039424

Targets, direction not stated (8):
- CEACAM1 (CEA cell adhesion molecule 1): PMID 22209504
- DCT (dopachrome tautomerase): PMID 17702866
- KLF4 (KLF transcription factor 4): PMID 18977346
- MITF (melanocyte inducing transcription factor): PMID 17702866
- NES (nestin): PMID 19845757
- SF1 (splicing factor 1): PMID 12837698
- SHH (sonic hedgehog signaling molecule): PMID 20569257
- TYR (tyrosinase): PMID 17702866
